Novel therapies targeting hypoxia mechanism to treat pancreatic cancer
Novel therapies targeting hypoxia mechanism to treat pancreatic cancer. Wenhao Luo, et al. Chin J Cancer Res. 2021 Apr 30;33(2):216-231. PMC8181875, F3

Mechanisms of novel strategies targeting miRNAs and EMT under hypoxia condition. 1) miR-224 inversely regulated TXNIP by binding directly it, activating HIF-1α as a result. The CRM1 region of TXNIP binds the nuclear transcription factor HIF-1α and the ubiquitin ligase pVHL. The TXNIP-pVHL-HIF-1α complex results in the degradation of HIF-1α; 2) TP63 was a direct target of miR-301a and involved in the metastatic process of PC cells via up-regulation of epithelial marker E-cadherin and the down-regulation of mesenchymal marker vimentin; 3) Over-expression of miR-210 can decrease the E-cadherin and b-catenin as well as HOXA9 level and increase vimentin and N-cadherin; 4) WNT7A is a vital ligand to activate the Wnt/β-catenin pathway. WNT7A expression promotes higher expression of N-cadherin and lower expression of E-cadherin; 5) DKK-3 inhibits EMT of PC cells in hypoxic conditions by suppressing the translocation of b-catenin to nucleus, resulting in enhancing of the antitumor effects to PC. EMT, epithelial-to-mesenchymal transition; TXNIP, thioredoxin-interacting protein; HIF, hypoxia-inducible factor; DKK-3, dickkopf-related protein 3.

Automatic matches of the figure's words to Homo sapiens gene names (unchecked): MIR224, TXNIP, MIR210, MIR301A, HOXA9, CDH1, TP63, DKK3, WNT7A, PTEN, CTNNB1, CDH2
Automatic matches of the figure's words to Mus musculus gene names (unchecked): Txnip, Hif1a, Mir210, Hoxa9, Cdh1, Dkk3, Wnt7a, Pten, Ctnnb1, Cdh2
